Pathway: GMP biosynthesis
Organism: Salmonella enteritidis PT4 (strain P125109)

Class: Purine metabolism

Sub-pathway: GMP from XMP (L-Gln route)
Step 1 of 1: GMP synthase [glutamine-hydrolyzing], gene guaA (SEN2490), UniProt B5R569, EC 6.3.5.2
  XMP + L-glutamine + ATP + H2O = GMP + L-glutamate + AMP + diphosphate + 2 H(+) [RHEA:11680]
  Evidence for the pathway: by sequence model
